Wave1-Bcl-xl-Pancortin-2 complex, focal ischemic stroke induced
Mus musculus, CORUM

Under normal conditions, pancortin-2 is enriched in the adult cerebral cortex but does not interact with WAVE1 and Bcl-xL. The results show that focal ischemic stroke caused the enhancement of the interactions between WAVE1, pancortin-2, and Bcl-xL, which was not attributable to a change in the amounts of these proteins in the cells. The binding of Bcl-xL to WAVE1 is dependent on pancortin-2, and pancortin-2 serves a proapoptotic role in focal ischemic stroke by a mechanism related to its binding to WAVE1 and Bcl-xL. The pancortin-2-WAVE1-Bcl-xL protein complex is associated with mitochondria, and Bax translocation to mitochondria and cytochrome c release is suppressed after brain ischemia in pancortin-/- mice.

Functions: apoptotic mitochondrial changes; mitochondrion; release of cytochrome c from mitochondria; neuron apoptotic process
Disease: Wave1-Bcl-xl-Pancortin-2 complex is involved in ischemic stroke.
Cell line: cerebral cortical neurons
Purification: coimmunoprecipitation
Reference: PMID 17301160

Subunits (3):
- Bad (BCL2-associated agonist of cell death): Bcl2-associated agonist of cell death 
- Olfm1 (olfactomedin 1): Noelin 
- Wasf1 (WASP family, member 1): Wiskott-Aldrich syndrome protein family member 1
